Protein: LAT (linker for activation of T cells)
Species: Homo sapiens
Database: PhosphoSitePlus regulatory sites
Protein type: Adaptor/scaffold; Membrane protein, integral
UniProt: O43561-2

Modified sites with a known effect (13):
- K52 ubiquitylation: YPRGIQFkRPHTVAP | domain LAT | function: protein degradation; ubiquitination | note: Y132 phosphorylation is required for ubiquitylation. | PMID 27221712
- Y110 phosphorylation: GANSVASyENEEPAC | domain LAT | function: molecular association, regulation; phosphorylation | process: transcription, altered | protein binding: GRB2 (induced) | note: leads to ERK phosphorylation, NF-AT transcription | PMID 11395491
- Y132 phosphorylation: DDYHNPGyLVVLPDS | domain LAT | function: activity, induced; protein degradation; molecular association, regulation; ubiquitination; enzymatic activity, induced; phosphorylation | process: cell differentiation, altered; signaling pathway regulation; transcription, altered | protein binding: GRB2 (induced); PLCG1 (induced); GADS (induced); PLCG2 (induced) | note: induces Erk and calcium signaling | PMID 11395491; 12496416; 24412752; 24642916; 27221712; 30510001; 34161759; 35124007
- T155 phosphorylation: PSAPALStPGIRDSA | domain LAT | function: activity, inhibited | PMID 15192708
- Y156 phosphorylation: ADEDEDDyHNPGYLV | domain LAT | function: molecular association, regulation | protein binding: PLCG1 (induced) | PMID 33929486
- Y161 phosphorylation: DDYHNPGyLVVLPDS | domain LAT | function: molecular association, regulation | protein binding: PLCG1 (induced) | PMID 10811803
- Y171 phosphorylation: SMESIDDyVNVPESG | domain LAT | function: activity, induced; molecular association, regulation; phosphorylation | process: cell differentiation, altered; cell motility, induced; cell growth, inhibited; cell adhesion, altered; signaling pathway regulation; transcription, altered | protein binding: GRB2 (induced); PLCG1 (induced); GADS (induced); THEMIS (induced); TSAd (induced) | note: induces Erk and calcium signaling; reduces contact times between T cells and dendritic cells | PMID 11395491; 12496416; 15029250; 15100278; 23460737; 27896837; 28699640; 30510001; 34161759; 35124007
- Y191 phosphorylation: SLDGSREyVNVSQEL | domain LAT | function: activity, induced; molecular association, regulation; phosphorylation | process: cell differentiation, altered; cell adhesion, altered; signaling pathway regulation; transcription, altered | protein binding: GRB2 (induced); PLCG1 (induced); GADS (induced); THEMIS (induced); TSAd (induced) | note: induces Erk and calcium signaling | PMID 11395491; 12496416; 15029250; 15100278; 23460737; 24412752; 27896837; 30510001; 34161759
- Y200 phosphorylation: SMESIDDyVNVPESG | domain LAT | function: activity, induced; molecular association, regulation | process: cytoskeletal reorganization; transcription, induced; transcription, altered | protein binding: SLP76 (induced); GRB2 (induced); PLCG1 (induced); GADS (induced) | note: NF-AT mediated transcription; Does not regulate integrin mediated adhesion.; association of LAT-rich vesicles with surface clusters of  SLP76 | PMID 10811803; 11046020; 20460647; 33929486
- K204 ubiquitylation: ELHPGAAkTEPAALS | domain LAT | function: protein degradation; ubiquitination | note: Y132 phosphorylation is required for ubiquitylation. | PMID 27221712
- Y220 phosphorylation: SLDGSREyVNVSQEL | domain LAT | function: activity, induced; molecular association, regulation | process: cytoskeletal reorganization; transcription, induced; transcription, altered | protein binding: SLP76 (induced); GRB2 (induced); PLCG1 (induced); GADS (induced) | note: NF-AT mediated transcription; Does not regulate integrin mediated adhesion.; association of LAT-rich vesicles with surface clusters of  SLP76 | PMID 10811803; 11046020; 20460647
- Y226 phosphorylation: EEEGAPDyENLQELN | domain LAT | function: molecular association, regulation; phosphorylation | process: cell differentiation, altered; signaling pathway regulation; transcription, altered | protein binding: GRB2 (induced); GADS (induced); THEMIS (induced); TSAd (induced) | note: induces Erk and calcium signaling | PMID 11395491; 12496416; 15029250; 23460737; 27896837; 30510001; 34161759
- Y255 phosphorylation: EEEGAPDyENLQELN | domain LAT | function: activity, induced; molecular association, regulation | process: transcription, altered | protein binding: GRB2 (induced); PLCG1 (induced) | note: NF-AT mediated transcription | PMID 10811803
